microRNA: hsa-miR-518c-3p
Species: Homo sapiens
Database: miRTarBase
Content: experimentally tested microRNA to target interactions; genes are those of the organism named

Repressed targets with strong evidence (3):
- HSD17B1 (hydroxysteroid 17-beta dehydrogenase 1): Luciferase reporter assay, qRT-PCR; PMID 22203747
- PTEN (phosphatase and tensin homolog): Luciferase reporter assay, qRT-PCR, Western blot; PMID 25088422
- TP53 (tumor protein p53): Luciferase reporter assay, qRT-PCR, Western blot; PMID 25088422

Weak evidence from HITS-CLIP, PMID 23313552 (1):
PGM2L1

Weak evidence from HITS-CLIP, PMID 27418678 (1):
ZC3H12D

Weak evidence from PAR-CLIP, PMID 20371350 (2):
- HOXC8 (homeobox C8)
- ZNF281 (zinc finger protein 281)

Weak evidence from PAR-CLIP, PMID 21572407 (2):
RPS6KA3 ARIH1

Weak evidence from PAR-CLIP, PMID 22012620 (1):
- STK4 (serine/threonine kinase 4)

Weak evidence from PAR-CLIP, PMID 23446348 (2):
RBM8A TYRO3

Weak evidence from PAR-CLIP, PMID 23592263 (1):
- ACVR1B (activin A receptor type 1B)

Weak evidence from PAR-CLIP, PMID 24398324 (1):
AOPEP
